Automatic matches of the figure's words to Homo sapiens gene names (unchecked): CAV2, CAV3, PLN

Caption: Illustration of the calcium signaling pathway induced by major putative targets of SMT.
Paper: Exploring the Active Components of Simotang Oral Liquid and Their Potential Mechanism of Action on Gastrointestinal Disorders by Integrating Ultrahigh-Pressure Liquid Chromatography Coupled with Linear Ion Trap-Orbitrap Analysis and Network Pharmacology. Zhiqiang Luo, et al. ACS Omega. 2021 Jan 26;6(3):2354-2366. PMC7841926, F4
Pathway figure: Illustration of the calcium signaling pathway induced by major putative targets of SMT
